MNXR203372: reaction in the MetaNetX namespace

Reaction: FMNH2 (MNXM1107623) + diphosphate (MNXM11) + 3-amino-1,5-dihydropyridine-2,6-dione (MNXM1411883) + AMP (MNXM728294) = FMN (MNXM1364148) + L-glutamine (MNXM37) + ATP (MNXM3)
Mass and charge balanced.
Compounds:
- FMNH2 (MNXM1107623; chebi:57618), C17H21N4O9P, charge -2, SMILES CC1=C(C)C=C2C(=C1)NC1=C(NC(=O)NC1=O)N2C[C@H](O)[C@H](O)[C@H](O)COP(=O)([O-])[O-]
- diphosphate (MNXM11; chebi:33019), HO7P2, charge -3, SMILES [H]OP(=O)([O-])OP(=O)([O-])[O-]
- 3-amino-1,5-dihydropyridine-2,6-dione (MNXM1411883; chebi:231893), C5H6N2O2, charge 0, SMILES NC1=CCC(=O)NC1=O
- AMP (MNXM728294; chebi:456215), C10H12N5O7P, charge -2, SMILES NC1=NC=NC2=C1N=CN2[C@@H]1O[C@H](COP(=O)([O-])[O-])[C@@H](O)[C@H]1O
- FMN (MNXM1364148; chebi:58210), C17H18N4O9P, charge -3, SMILES CC1=C(C)C=C2C(=C1)N=C1C(=O)[N-]C(=O)N=C1N2C[C@H](O)[C@H](O)[C@H](O)COP(=O)([O-])[O-]
- L-glutamine (MNXM37; chebi:58359), C5H10N2O3, charge 0, SMILES NC(=O)CC[C@H]([NH3+])C(=O)[O-]
- ATP (MNXM3; chebi:30616), C10H12N5O13P3, charge -4, SMILES NC1=NC=NC2=C1N=CN2[C@@H]1O[C@H](COP(=O)([O-])OP(=O)([O-])OP(=O)([O-])[O-])[C@@H](O)[C@H]1O

The same reaction in each source database:
- Rhea 81503: FMN + L-glutamine + ATP = 3-amino-1,5-dihydropyridine-2,6-dione + FMNH2 + AMP + diphosphate
